# translation initiation factor 3 subunit J
KEGG ortholog K03245
Symbol: EIF3J

## Functional classification
  KEGG Orthology (KO) > Brite Hierarchies > Protein families: genetic information processing > Ribosome biogenesis
  KEGG Orthology (KO) > Brite Hierarchies > Protein families: genetic information processing > Translation factors
  Ribosome biogenesis > Eukaryotic type > Pre-40S particles > Other pre-40S particles
  Translation factors > Eukaryotic type > Initiation factors > eIF-3

## Genes in model organisms
  Homo sapiens (human): EIF3J
  Mus musculus (house mouse): Eif3j2, Eif3j1
  Drosophila melanogaster (fruit fly): eIF3j
  Caenorhabditis elegans (nematode): eif-3.J
  Saccharomyces cerevisiae (budding yeast): HCR1
  Arabidopsis thaliana (thale cress): AT1G66070, AT5G37475
  Rattus norvegicus (rat): Eif3j
  Danio rerio (zebrafish): eif3ja, eif3jb
  Schizosaccharomyces pombe (fission yeast): tif310
  Oryza sativa japonica (Japanese rice): 4328129, 4339203

## Cross-references
  GO: 0003743

## References
  Hershey JW et al. Conservation and diversity in the structure of translation initiation factor EIF3 from humans and yeast. Biochimie 78:903-7 (1996) PMID:9150866
  Nielsen KH et al. Interaction of the RNP1 motif in PRT1 with HCR1 promotes 40S binding of eukaryotic initiation factor 3 in yeast. Mol Cell Biol 26:2984-98 (2006) doi:10.1128/MCB.26.8.2984-2998.2006
